Protein Arginine Methylation: An Emerging Modification in Cancer Immunity and Immunotherapy
Protein Arginine Methylation: An Emerging Modification in Cancer Immunity and Immunotherapy. Weijing Dai, et al. Front Immunol. 2022;13:865964. PMC9046588, F3

The TLR pathway is regulated by arginine methylation. After activation by TLR ligands, TRAF6 is methylated by PRMT1 and becomes inactive, resulting in lower downstream NF-κB activity. This is reversed by JMJD6 which demethylates TRAF6. Abbreviations: TLR, Toll-like receptors; TRAF6, tumor necrosis factor receptor associated factor 6; NF-κB, nuclear factor kappa-B; JMJD6, Jumonji Domain Containing 6.

Candidate Homo sapiens genes, from OCR of the figure and alias matching: MYD88, TRAF6, PRMT1, JMJD6
